Pathway: protein lipoylation via exogenous pathway
Organism: Blochmanniella floridana

Class: Protein modification

Sub-pathway: protein N(6)-(lipoyl)lysine from lipoate
Step 1 of 2: Lipoate-protein ligase A, gene lplA (Bfl357), UniProt Q7VR65, EC 6.3.1.20
  L-lysyl-[lipoyl-carrier protein] + (R)-lipoate + ATP = N(6)-[(R)-lipoyl]-L-lysyl-[lipoyl-carrier protein] + AMP + diphosphate + H(+) [RHEA:49288]
  Location: Cytoplasm
  Function: Catalyzes both the ATP-dependent activation of exogenously supplied lipoate to lipoyl-AMP and the transfer of the activated lipoyl onto the lipoyl domains of lipoate-dependent enzymes.
  Evidence for the pathway: by sequence model
Step 2 of 2: Lipoate-protein ligase A, gene lplA (Bfl357), UniProt Q7VR65, EC 6.3.1.20
  L-lysyl-[lipoyl-carrier protein] + (R)-lipoate + ATP = N(6)-[(R)-lipoyl]-L-lysyl-[lipoyl-carrier protein] + AMP + diphosphate + H(+) [RHEA:49288]
  Location: Cytoplasm
  Function: Catalyzes both the ATP-dependent activation of exogenously supplied lipoate to lipoyl-AMP and the transfer of the activated lipoyl onto the lipoyl domains of lipoate-dependent enzymes.
  Evidence for the pathway: by sequence model
